Organism: Pseudomonas aeruginosa PAO1
Location: Unknown
Specific function: hydrolase activity

Protein: hypothetical protein (PA3180)